RHEA:33171: D-maltose(in) = D-maltose(out)

Participants:
- D-maltose [maltose] (inside): CHEBI:17306; formula C12H22O11, charge 0; SMILES OC[C@H]1O[C@H](O[C@H]2[C@H](O)[C@@H](O)C(O)O[C@@H]2CO)[C@H](O)[C@@H](O)[C@@H]1O
- D-maltose [maltose] (outside): CHEBI:17306; formula C12H22O11, charge 0; SMILES OC[C@H]1O[C@H](O[C@H]2[C@H](O)[C@@H](O)C(O)O[C@@H]2CO)[C@H](O)[C@@H](O)[C@@H]1O
Reaction SMILES (left to right): OC[C@H]1O[C@H](O[C@H]2[C@H](O)[C@@H](O)C(O)O[C@@H]2CO)[C@H](O)[C@@H](O)[C@@H]1O>>OC[C@H]1O[C@H](O[C@H]2[C@H](O)[C@@H](O)C(O)O[C@@H]2CO)[C@H](O)[C@@H](O)[C@@H]1O
Status: approved, transport across a membrane, chemically balanced.
Cross-references: MetaCyc RXN-14351
General form of 1 reaction(s):
- beta-maltose(in) = beta-maltose(out) (RHEA:29731)

Literature: PMID:14704427, PMID:18776201
